Water
Salmo salar, Comparative Toxicogenomics Database, MeSH D014867

Water analog results in increased expression of mRNA:
- CASP3, GPX1A, HSP70 (PMID 38355023)

Effects on cell and tissue processes:
- Water analog results in increased positive regulation of necrotic cell death, in Gills, Epithelial Cells, Cell Line (PMID 38355023)
